Organism: Mus musculus
Source: MouseCyc (gene list; steps from MetaCyc)

Steps:
1. 2 ATP + L-glutamine + hydrogen carbonate + H2O => L-glutamate + carbamoyl phosphate + 2 ADP + phosphate + 2 H+ (EC 6.3.5.5)
2. L-aspartate + carbamoyl phosphate => H+ + N-carbamoyl-L-aspartate + phosphate (EC 2.1.3.2)
3. H+ + N-carbamoyl-L-aspartate => (S)-dihydroorotate + H2O (EC 3.5.2.3)
4. an electron-transfer quinone + (S)-dihydroorotate [in] => an electron-transfer quinol + orotate [in] (EC 1.3.5.2; location: inner membrane (sensu Gram-negative Bacteria))
5. 5-phospho-α-D-ribose 1-diphosphate + orotate => orotidine 5'-phosphate + diphosphate (EC 2.4.2.10)
6. orotidine 5'-phosphate + H+ => UMP + CO2 (EC 4.1.1.23)

Genes (3): Cps1, Cad, Umps

Pathway name: uridine-5'-phosphate biosynthesis

Identifier: PWY-5686
Synonyms: uridine-5'-phosphate biosynthesis I; de novo biosynthesis of uridine-5'-phosphate I; de novo biosynthesis of uridine-5'-monophosphate I
Pathway class: UMP Biosynthesis
Part of: superpathway of pyrimidine ribonucleotides de novo biosynthesis; superpathway of pyrimidine deoxyribonucleotides de novo biosynthesis
Linked pathways: UMP -> UTP and CTP de novo biosynthesis; L-aspartate -> L-aspartate biosynthesis; L-glutamine -> L-glutamine biosynthesis I
Expected taxonomic range: Eukaryota; Bacteria
Key reactions: dihydroorotate dehydrogenase
References: PMID 2876681, 9878395, 12369616, 8619816, 8041358, 16024685, 7579161, 22474184, 9576794, 16669783

Summary (from the reference record of this pathway):
General Background

Pyrimidine and purine nucleoside triphosphates are the activated precursors of DNA and RNA. The pyrimidine deoxyribonucleoside triphosphates dCTP and dTTP are incorporated into DNA while the ribonucleoside triphosphates CTP and UTP are incorporated into RNA. In addition, their diphosphates form activated derivatives of other molecules, such as UDP-α-D-glucose, CMP-3-deoxy-α-D-manno-octulosonate and dTDP-α-D-fucopyranose, for use in biosynthesis of polysaccharides, glycoproteins and phospholipids [PMID 9576794, 12369616, 16024685, 16669783].

In addition to de novo biosynthesis, salvage pathways reutilize exogenous free bases and nucleosides and some of the resulting pyrimidine nucleotides can enter the de novo biosynthesis pathways (see pyrimidine ribonucleosides salvage I, pyrimidine nucleobases salvage I and pyrimidine deoxyribonucleosides salvage). The de novo biosynthetic pathways consume relatively large amounts of high energy phosphate and reducing power, and thus organisms prefer to use salvage pathways when possible. However, the de novo biosynthetic pathways are necessary when exogenous precursors are limiting. In order to conserve resources, the de novo pathways are regulated both by allosteric enzymes and at the gene expression level. These essential, evolutionarily conserved biosynthetic and salvage pathways are found in both prokaryotes and eukaryotes.

The pyrimidine nucleotide de novo biosynthetic pathway derives in part from the central metabolic precursors oxaloacetate and D-ribose 5-phosphate. L-aspartate, a precursor of pyrimidine ribonucleotides, is derived from oxaloacetate, which is generated in the TCA cycle.

About This Pathway

The de novo pyrimidine nucleotide biosynthetic pathway converts hydrogen carbonate, L-glutamine, L-aspartate and 5-phospho-α-D-ribose 1-diphosphate (PRPP) to UMP (uridine 5'-monophosphate), a pyrimidine nucleotide that can be subsequently converted to all other pyrimidine nucleotides (see UTP and CTP de novo biosynthesis).

The first enzyme, carbamoyl phosphate synthetase, forms carbamoyl-phosphate which is not only an intermediate of pyrimidine synthesis but also a precursor for the synthesis of amino acids such as L-arginine, L-citrulline and L-canavanine.

The next step, catalyzed by aspartate transcarbamylase, is the condensation of carbamoyl-phosphate with L-aspartate forming N-carbamoyl-L-aspartate [PMID 8041358], which is cyclized to (S)-dihydroorotate, the first intermediate that contains a pyrimidine ring. (S)-dihydroorotate is oxidized to orotate by dihydroorotate dehydrogenase.

The final two steps, the condensation of orotate with PRPP forming orotidine 5'-phosphate (OMP) followed by the decarboylation of OMP to UMP, are carried out by the enzymes orotate phosphoribosyltransferase and orotidine-5'-phosphate decarboxylase. The last step is considered the rate-limiting step of the overall de novo biosynthesis of pyrimidine nucleotides [PMID 7579161].

In plants, the two initial enzymatic reactions of this pathway occur in the plastids, while all of the remaining reactions occur in the cytosol and mitochondria [PMID 22474184]. This implies that N-carbamoyl-L-aspartate must be exported from the plastids. A plastidic nucleobase transporter specific for uracil (a precursor for pyrimidine salvage pathways) has been reported [PMID 22474184]. Since the reaction catalyzed by dihydroorotate dehydrogenase occurs in the mitochondria, transporters for both (S)-dihydroorotate and orotate must exist, although they have not been identified yet.

The de novo biosynthesis of pyrimidine nucleotides appears to be one of the most ancient biochemical pathways as it is evolutionary conserved in all species. Although the enzymatic steps in this pathway are conserved throughout all organisms, some differences in the enzymes do exist. For example, in plants and bacteria the three steps leading from carbamoyl-phosphate to orotate are catalyzed by three different proteins, while in mammals they are catalyzed by the single multifunctional CAD protein [PMID 8619816]. The last two steps of the pathway are carried out by a bi-functional enzyme (UMP synthase) in plants and animals [PMID 2876681, 7579161, 9878395] whereas bacteria express two separate proteins for that purpose.
